A compound

Properties
* Formula: C18H26N4O2
* Exact mass: 330.2056
* Mol weight: 330.42

Classification
* Narcotics and psychotropics in Japan [br08308.html] > Narcotics by Cabinet Order Article 1 (163 substances)

Name of this compound: ADB-BUTINACA
KEGG compound C22818
Also called: N-[(2S)-1-Amino-3,3-dimethyl-1-oxobutan-2-yl]-1-butylindazole-3-carboxamide; N-(1-Amino-3,3-dimethy-1-oxobutan-2-yl)-1-butyl-1H-indazole-3-carboxamide

Cross-references
* CAS: 2682867-55-4
* PubChem: 497620173
